# SHARP-CtBP complex

Organism: Homo sapiens
Source: CORUM
Purification: anti tag coimmunoprecipitation
Reference: PMID 16287852

CtBP augments SHARP-mediated repression.

Subunits (3):
- CTBP1 (C-terminal binding protein 1): C-terminal-binding protein 1
- CTBP2 (C-terminal binding protein 2): C-terminal-binding protein 2
- SPEN (spen family transcriptional repressor): Msx2-interacting protein

Functions: DNA binding; nucleus; Notch signaling pathway; negative regulation of DNA-templated transcription
